Cotranslational cleavage of N-terminal methionine residues and N-terminal acetylation

Organism: Plasmodium falciparum 3D7
Source: Malaria Parasite Metabolic Pathways (MPMP)

Roles in the map and the genes that fill them:
- Acylaminoacyl-peptidase (EC 3.4.21.26): PF3D7_0321500 (peptidase, putative)
- Deacetylase (EC 3.5.1.98): PF3D7_0925700 (histone deacetylase 1); PF3D7_1328800 (transcriptional regulatory protein sir2a); PF3D7_1451400 (transcriptional regulatory protein sir2b); PF3D7_1472200 (histone deacetylase, putative)
- Methionyl aminopeptidase (EC 3.4.11.18): PF3D7_0527300 (methionine aminopeptidase 1a, putative); PF3D7_1015300 (methionine aminopeptidase 1b, putative); PF3D7_1434600 (methionine aminopeptidase 2)
- Nat3/NatB (EC 2.3.1.48): PF3D7_0109500 (N-acetyltransferase, putative)
- Peptide a-N-acetyltransferase (EC 2.3.1.88): PF3D7_1003300 (N-terminal acetyltransferase A complex catalytic subunit ARD1, putative); PF3D7_1244100 (N-alpha-acetyltransferase 15, NatA auxiliary subunit, putative)

Category: Biochemistry > Post-translational - Single amino acid modification
